stearate biosynthesis I (animals) (MetaCyc pathway; reactions matched in BKMS-react)

- carboxylesterase (EC 3.1.1.1) [Homo sapiens CES1, CES2, CES3, CES5A, OVCA2; Mus musculus Ces1c, Ces1d, Ces1e, Ces1f, Ces1, Ces3a, Ces3b, Ces5a, Ovca2; Escherichia coli K-12 frsA; Arabidopsis thaliana CXE11, CXE12, CXE13, CXE16, CXE17, CXE18, CXE1, CXE20, CXE2, CXE3, CXE4, CXE5; Bacillus subtilis subsp. subtilis str. 168 est, nap, ybfK]; acylglycerol lipase (EC 3.1.1.23) [Homo sapiens ABHD12, ABHD2, ABHD6, ABHD16A, LIPE, MGLL; Mus musculus Abhd12, Abhd2, Abhd6, Abhd16a, Lipe, Mgll; Saccharomyces cerevisiae S288C MGL2, YJU3]; lysophospholipase (EC 3.1.1.5) [Homo sapiens LIPC, ASPG, PLA2G4A, PLA2G4B, PLA2G4C, PLA2G15, PLB1, PNPLA6, PNPLA7, PNPLA8, PLA2G6; Mus musculus Lipc, Aspg, Pla2g4a, Pla2g4b, Pla2g4c, Pla2g15, Plb1, Pnpla6, Pnpla7, Pnpla8, Pla2g6; Saccharomyces cerevisiae S288C NTE1, PLB1, PLB2, PLB3; Escherichia coli K-12 pldB, tesA];  (EC 3.1.2); acetyl-CoA hydrolase (EC 3.1.2.1) [Homo sapiens ACOT12, ACOT8, ACAA2; Mus musculus Acot12, Acot8, Acaa2; Saccharomyces cerevisiae S288C ACH1, EAT1]; palmitoyl-CoA hydrolase (EC 3.1.2.2) [Homo sapiens ACOT11, ACOT13, ACOT1, ACOT2, ACOT4, ACOT8, ACOT9, BAAT, ACOT7, MBLAC2, PLA2G6, PPT1; Mus musculus Acot11, Acot13, Acot1, Acot2, Acot3, Acot5, Acot8, Acot9, Baat, Acot7, Mblac2, Pla2g6; Saccharomyces cerevisiae S288C TES1; Escherichia coli K-12 tesA; Arabidopsis thaliana ACH2]; acyl-CoA hydrolase (EC 3.1.2.20) [Saccharomyces cerevisiae S288C ATF1; Escherichia coli K-12 tesB, yigI; Arabidopsis thaliana CNTE1, ACH2]; palmitoyl[protein] hydrolase (EC 3.1.2.22) [Homo sapiens ABHD17A, ABHD17B, ABHD17C, ABHD10, CLN5, CPT1C, DESI1, DESI2, LYPLA1, LYPLA2, LYPLAL1, PPT1; Mus musculus Abhd17a, Abhd17b, Abhd17c, Abhd10, Cln5, Cpt1c, Desi1, Desi2, Lypla1, Lypla2, Lyplal1, Ppt1; Saccharomyces cerevisiae S288C YLR118C]; phenylacetyl-CoA hydrolase (EC 3.1.2.25); acetyl-CoA C-acyltransferase (EC 2.3.1.16) [Homo sapiens HADHB, SCP2, ACAA1, ACAA2; Mus musculus Hadhb, Scp2, Acaa1a, Acaa1b, Acaa2; Saccharomyces cerevisiae S288C POT1; Escherichia coli K-12 fadA, fadI; Arabidopsis thaliana KAT1, PED1, KAT5; Bacillus subtilis subsp. subtilis str. 168 fadA]: palmitoyl-CoA + H2O = CoA + palmitate
   note: natural substrates
   ids: KEGG R01274,R08174; MetaCyc PALMITOYL-COA-HYDROLASE-RXN,RXN-16395,RXN-9624; SABIO-RK 1490,6573; BRENDA BR48147,BS115468
- very-long-chain 3-oxoacyl-CoA synthase (EC 2.3.1.199) [Homo sapiens ELOVL1, ELOVL2, ELOVL3, ELOVL4, ELOVL5, ELOVL6, ELOVL7; Mus musculus Elovl1, Elovl2, Elovl3, Elovl4, Elovl5, Elovl6, Elovl7; Saccharomyces cerevisiae S288C ELO1, ELO2, ELO3; Arabidopsis thaliana FDH, KCS11, KCS12, HIC, KCS14, KCS15, KCS16, KCS17, FAE1, KCS19, KCS1, KCS20]: palmitoyl-CoA + malonyl-CoA = 3-oxostearoyl-CoA + CO2 + CoA
   note: natural substrates
   ids: KEGG R07758; MetaCyc RXN-9543; SABIO-RK 15890; BRENDA BS435705
- 4-coumarate-CoA ligase (EC 6.2.1.12) [Arabidopsis thaliana 4CL1, 4CL2, 4CL3, 4CL4, 4CLL1, 4CLL2, 4CLL3, 4CLL6, 4CLL8]; long-chain-fatty-acid-CoA ligase (EC 6.2.1.3) [Homo sapiens ACSBG1, ACSBG2, ACSL1, ACSL3, ACSL4, ACSL5, ACSL6, SLC27A1, SLC27A2, SLC27A3, SLC27A4, SLC27A5; Mus musculus Acsbg1, Acsbg2, Acsl1, Acsl3, Acsl4, Acsl5, Acsl6, Slc27a1, Slc27a2, Slc27a3, Slc27a4, Slc27a5; Saccharomyces cerevisiae S288C FAA1, FAA2, FAA3, FAA4; Escherichia coli K-12 fadD; Arabidopsis thaliana LACS1, LACS2, LACS3, LACS4, LACS5, LACS6, LACS7, LACS8, LACS9; Bacillus subtilis subsp. subtilis str. 168 lcfA, lcfB]; phenylacetate-CoA ligase (EC 6.2.1.30) [Escherichia coli K-12 paaK]; OPC-8:CoA ligase (EC 6.2.1.B3); firefly luciferase (EC 1.13.12.7): ATP + a long-chain fatty acid + CoA = AMP + diphosphate + a long-chain fatty acyl-CoA
   note: general reaction; natural substrates
   ids: KEGG R00390,R01280; MetaCyc RXN-16380,RXN-7904,RXN-9623; SABIO-RK 10953,1496; BRENDA BR82,BS287
- enoyl-CoA hydratase 2 (EC 4.2.1.119) [Homo sapiens HSD17B4; Mus musculus Hsd17b4; Saccharomyces cerevisiae S288C FOX2; Arabidopsis thaliana ECH2]; very-long-chain (3R)-3-hydroxyacyl-CoA dehydratase (EC 4.2.1.134) [Homo sapiens HACD1, HACD2, HACD3, HACD4; Mus musculus Hacd1, Hacd2, Hacd3, Hacd4; Saccharomyces cerevisiae S288C PHS1; Arabidopsis thaliana PAS2]: 3-Hydroxyoctadecanoyl-CoA <=> (2E)-Octadecenoyl-CoA + H2O
   note: natural substrates
   ids: KEGG R07760; MetaCyc RXN-9545
-  (EC 1.1.1); very-long-chain 3-oxoacyl-CoA reductase (EC 1.1.1.330) [Homo sapiens HSD17B12; Mus musculus Hsd17b12; Saccharomyces cerevisiae S288C IFA38; Arabidopsis thaliana KCR1]: 3-oxostearoyl-CoA + NADPH + H+ = 3-hydroxystearoyl-CoA + NADP+
   note: natural substrates
   ids: KEGG R07759; MetaCyc RXN-9544; BRENDA BS420006
-  (EC 1.3.1); very-long-chain enoyl-CoA reductase (EC 1.3.1.93) [Homo sapiens TECR; Mus musculus Tecr; Saccharomyces cerevisiae S288C TSC13; Arabidopsis thaliana ECR]: (2E)-Octadecenoyl-CoA + NADPH + H+ <=> Stearoyl-CoA + NADP+
   note: natural substrates
   ids: KEGG R07761; MetaCyc RXN-9546
Gene names in square brackets are Swiss-Prot proteins with that EC number.